# AtzR regulon

Organism: Pseudomonas sp. ADP
Source: CollecTF

Activated targets (1):
- pADP-1_p100: site GGTGCCGGATCGGCACCAGTTAGGTCGGAAAAAGGCGGCAGTCAAGTGCG at NC_004956.1:100872-100921, Beta-gal reporter assay, EMSA, Site directed mutagenesis, PMID 23906008; site GGTCGGAAAAAGGCGGCAGTCAAGTGCG at NC_004956.1:100894-100921, Beta-gal reporter assay, DNAse footprinting, EMSA, Visual sequence inspection, PMID 17854404

Repressed targets (1):
- pADP-1_p099: site GGTGCCGGATCGGCACCA at NC_004956.1:100872-100889, Beta-gal reporter assay, DNAse footprinting, EMSA, Visual sequence inspection, PMID 17854404; site TGGTGCCGATCCGGCACC at NC_004956.1:100872-100889, DNAse footprinting, EMSA, In-vitro transcription, PMID 19570137

Regulator gene: Q936X4
